C1y-C5a:O2x+*-*+O5a:C1x+C8y-C1b+C8y; O2x-O1a:C1y-*:C8y-C8y
KEGG reaction class RC01880 (atom-type changes at the reaction centre, the different atoms and the matched atoms)

[Substrate-product pairs]
* Licodione / Liquiritigenin

[Reactions]
* Liquiritigenin + [Reduced NADPH---hemoprotein reductase] + Oxygen <=> Licodione + [Oxidized NADPH---hemoprotein reductase] + H2O (R07198)
